Metabolic pathways to the enantiomers of 1,2-PD from the common precursor MG
Metabolic Engineering of a 1,2-Propanediol Pathway  in Escherichia coli. Nedim E. Altaras, et al. Appl Environ Microbiol. 1999 Mar;65(3):1180-1185. PMC91161, F2

Metabolic pathways to the enantiomers of 1,2-PD from the common precursor MG. In our engineered pathway, MG synthase converts DHAP to MG, which is then reduced to R-lactaldehyde by glycerol dehydrogenase. A native E. coli enzyme is responsible for the reduction of R-lactaldehyde to R-1,2-PD. ∗, possible activity, but not yet reported in literature.
